MNXR147623: acetoin:NAD+ oxidoreductase

Reaction: acetoin + NAD(+) = NADH + diacetyl + H(+)
Mass and charge balanced.
Compounds:
- acetoin (MNXM1092472; chebi:15688), C4H8O2, charge 0, SMILES CC(=O)C(C)O
- NAD(+) (MNXM8; chebi:57540), C21H26N7O14P2, charge -1, SMILES NC(=O)C1=CC=C[N+]([C@@H]2O[C@H](COP(=O)([O-])OP(=O)([O-])OC[C@H]3O[C@@H](N4C=NC5=C4N=CN=C5N)[C@H](O)[C@@H]3O)[C@@H](O)[C@H]2O)=C1
- NADH (MNXM10; chebi:57945), C21H27N7O14P2, charge -2, SMILES NC(=O)C1=CN([C@@H]2O[C@H](COP(=O)([O-])OP(=O)([O-])OC[C@H]3O[C@@H](N4C=NC5=C4N=CN=C5N)[C@H](O)[C@@H]3O)[C@@H](O)[C@H]2O)C=CC1
- diacetyl (MNXM1467; chebi:16583), C4H6O2, charge 0, SMILES CC(=O)C(C)=O
- H(+) (MNXM1; mnx:PROTON), H, charge 1, SMILES [H+]
EC numbers: 1.1.1; 1.1.1.10 (L-xylulose reductase); 1.1.1.153 (sepiapterin reductase (L-erythro-7,8-dihydrobiopterin forming)); 1.2.1.3 (aldehyde dehydrogenase (NAD(+)))

The same reaction in each source database:
- KEGG R02343 (acetoin:NAD+ oxidoreductase): Acetoin + NAD+ <=> Diacetyl + NADH + H+
- MetaCyc ACETOINDEHYDROG-RXN: acetoin + NAD+ <= diacetyl + NADH + H+
- SABIO-RK 2293: NAD+ + Acetoin = NADH + H+ + Dimethylglyoxal
